Compound: (1-Deoxy-D-fructos-1-yl)amine
KEGG compound C22526

## Reactions
- N-(1-Deoxy-D-fructos-1-yl)amine + Oxygen + H2O <=> (1-Deoxy-D-fructos-1-yl)amine + Aldehyde + Hydrogen peroxide (R13027, EC 1.5.3.26)
